ANKRD27
Organism: Homo sapiens
Identifier: Q96NW4
Protein name: Ankyrin repeat domain-containing protein 27

Regulation collected from pathway and interaction resources:
Binding partners, no direction known: SMAD1 [HPRD, SPIKE; PMID 15231748]

Intercellular roles and location: intracellular, plasma membrane, transmembrane